Organism: Homo sapiens
EC: 2.3.1.15

## Reactions catalysed
Glycerol 3-phosphate + Palmityl-CoA => LysoPA(16:0/0:0) + Coenzyme A

## Function
Esterifies acyl-group from acyl-ACP to the sn-1 position of glycerol-3-phosphate, an essential step in glycerolipid biosynthesis.

Enzyme or complex: Glycerol-3-phosphate acyltransferase 1, mitochondrial (GPAM, UniProt Q9HCL2)